# PPP1R12B
Type: protein
Organism: Homo sapiens
Identifier: O60237
Protein name: Protein phosphatase 1 regulatory subunit 12B

Curated causal relations that act on it:
ROCK1 (Rho-associated protein kinase 1) down-regulates PPP1R12B by phosphorylation at Thr646 (ARQTRRStQGVTLTD).
  Evidence (PMID 22937917; Homo sapiens): Phosphorylation of ppp1r12b on threonine 646 by rho kinase inhibits the activity of the pp1c-ppp1r12b complex.